Reaction: H2O + 2,6-Dichloroindophenol + Indole-3-carboxaldehyde <-> Indole-3-carboxylic acid + Reduced 2,6-dichlorophenolindophenol (SABIO-RK)

Arabidopsis thaliana: aldehyde oxidase (EC 1.2.3.1), AAO1 (Q7G193). Source: Functional Expression of Two Arabidopsis Aldehyde Oxidases in the Yeast Pichia pastoris (PMID 10739959).
  H2O + 2,6-Dichloroindophenol + Indole-3-carboxaldehyde => Indole-3-carboxylic acid + Reduced 2,6-dichlorophenolindophenol; recombinant; pH 7.4, 60 °C; Vmax 1.15e-07 mol s^-1 g^-1, Km(Indole-3-carboxaldehyde) 4.4e-06 M